Ortholog: Mimiviridae DNA-directed RNA polymerase subunit 6
KEGG ortholog K26665

Functional classification
* KEGG Orthology (KO) > Not Included in Pathway or Brite > Unclassified: genetic information processing > Viral proteins
